TASOR2 (chromosome 10 open reading frame 18)
Signalling relations curated in SPIKE. Organism: Homo sapiens.

Interacts with: LDOC1 (Y2H) [PMID 17145710]